# IRE1A, serine/threonine-protein kinase/endoribonuclease IRE1a (Arabidopsis thaliana)

Lipid-related gene in the LIPID MAPS Proteome Database (LMP011274). Gene ID 816258. UniProt Q9C5S2.

Synonyms: ARABIDOPSIS THALIANA INOSITOL REQUIRING 1-2; ATIRE1-2; INOSITOL REQUIRING 1-2; IRE1-2; IRE1A; MJB20.8; MJB20_8; TRANSMEMBRANE PROTEIN KINASE/RIBONUCLEASE
Alternate names: serine/threonine-protein kinase/endoribonuclease IRE1a
EC Number: 2.7.11.1
Summary: Encodes a endoribonuclease/protein kinase IRE1-like protein that is predicted to form a type I transmembrane protein structure and contain kinase/endoribonuclease domains at their C-terminal halves. The transcript levels for several ER-stress responsive genes, including six protein disulfide isomerases (PDIs), BiP2, and AtbZIP60 are not affected in ire1-2 null mutants.
KEGG pathways: Protein processing in endoplasmic reticulum
Reactome pathways: IRE1alpha activates chaperones; Unfolded Protein Response (UPR)
GO function: ATP binding (IEA); endoribonuclease activity (IMP); metal ion binding (IEA); protein serine/threonine kinase activity (IEA)
GO process: RNA phosphodiester bond hydrolysis, endonucleolytic (IMP); RNA splicing (IMP); activation of signaling protein activity involved in unfolded protein response (IMP); defense response to bacterium, incompatible interaction (IMP); endoplasmic reticulum unfolded protein response (IGI); mRNA processing (IEA); protein autophosphorylation (IMP); regulation of transcription, DNA-templated (IEA); response to salicylic acid (IMP); transcription, DNA-templated (IEA)
GO component: endoplasmic reticulum (IDA); extrinsic component of endoplasmic reticulum membrane (IDA); integral component of membrane (IEA)
Domains: KEN domain; PUG domain; Protein kinase domain; Protein kinase-like domain; Serine/threonine-protein kinase, active site